MNXR168427: reaction in the MetaNetX namespace

Reaction: reduced [NADPH--hemoprotein reductase] + 3beta-hydroxy-5alpha-androstan-17-one + O2 = oxidized [NADPH--hemoprotein reductase] + 3beta,7alpha-dihydroxy-5alpha-androstan-17-one + H2O
Not balanced or not checked.
Compounds:
- reduced [NADPH--hemoprotein reductase] (MNXM1090405; rheaG:11964)
- 3beta-hydroxy-5alpha-androstan-17-one (MNXM731757; chebi:541975), C19H30O2, charge 0, SMILES C[C@]12CC[C@H](O)C[C@@H]1CC[C@@H]1[C@@H]2CC[C@]2(C)C(=O)CC[C@@H]12
- O2 (MNXM735438; chebi:15379), O2, charge 0, SMILES O=O
- oxidized [NADPH--hemoprotein reductase] (MNXM1090406; rheaG:11965)
- 3beta,7alpha-dihydroxy-5alpha-androstan-17-one (MNXM146939; chebi:85816), C19H30O3, charge 0, SMILES C[C@]12CC[C@H](O)C[C@@H]1C[C@@H](O)[C@@H]1[C@@H]2CC[C@]2(C)C(=O)CC[C@@H]12
- H2O (WATER; mnx:WATER), H2O, charge 0, SMILES [H]O[H]

The same reaction in each source database:
- Rhea 43896: 3beta-hydroxy-5alpha-androstan-17-one + reduced [NADPH--hemoprotein reductase] + O2 = 3beta,7alpha-dihydroxy-5alpha-androstan-17-one + oxidized [NADPH--hemoprotein reductase] + H2O + H(+)
